Kinetic measurements of one enzymatic reaction
Helianthus tuberosus: trans-cinnamate 4-monooxygenase (EC 1.14.14.91), CYP73A1 (Q04468). Source: Design of fluorescent substrates and potent inhibitors of CYP73As, P450s that catalyze 4-hydroxylation of cinnamic acid in higher plants (PMID 9398253).
  forward direction; tissue tuber

Reaction: 2-Naphthaldehyde + CYP73A1 <-> Enzyme-inhibitor complex (SABIO-RK)